Equation: (R)-2-hydroxyglutaryl-CoA = (2E)-glutaconyl-CoA + H2O
Participants:
- (R)-2-hydroxyglutaryl-CoA [(R)-2-hydroxyglutaryl-CoA(5−)]: CHEBI:132946; formula C26H37N7O20P3S, charge -5; SMILES CC(C)(COP(=O)([O-])OP(=O)([O-])OC[C@H]1O[C@@H](n2cnc3c(N)ncnc32)[C@H](O)[C@@H]1OP(=O)([O-])[O-])[C@@H](O)C(=O)NCCC(=O)NCCSC(=O)[C@H](O)CCC(=O)[O-]
- (2E)-glutaconyl-CoA [trans-4-carboxybut-2-enoyl-CoA(5−)]: CHEBI:57353; formula C26H35N7O19P3S, charge -5; SMILES CC(C)(COP(=O)([O-])OP(=O)([O-])OC[C@H]1O[C@@H](n2cnc3c(N)ncnc32)[C@H](O)[C@@H]1OP(=O)([O-])[O-])[C@@H](O)C(=O)NCCC(=O)NCCSC(=O)/C=C/CC(=O)[O-]
- H2O [water]: CHEBI:15377; formula H2O, charge 0; SMILES O
Reaction SMILES (left to right): CC(C)(COP(=O)([O-])OP(=O)([O-])OC[C@H]1O[C@@H](N2C=NC3=C(N)N=CN=C32)[C@H](O)[C@@H]1OP(=O)([O-])[O-])[C@@H](O)C(=O)NCCC(=O)NCCSC(=O)[C@H](O)CCC(=O)[O-]>>CC(C)(COP(=O)([O-])OP(=O)([O-])OC[C@H]1O[C@@H](N2C=NC3=C2N=CN=C3N)[C@H](O)[C@@H]1OP(=O)([O-])[O-])[C@@H](O)C(=O)NCCC(=O)NCCSC(=O)/C=C/CC(=O)[O-].[H]O[H]
Status: approved, chemically balanced.

Enzymes curated in Swiss-Prot (2 proteins, 1 organisms):
- Acidaminococcus fermentans (strain ATCC 25085 / DSM 20731 / CCUG 9996 / CIP 106432 / VR4): hgdA (P11569; curator inference; PMID:3691501, PMID:7398622, PMID:7607244); hgdB (P11570; curator inference; PMID:3691501, PMID:7398622, PMID:7607244)

Literature: PMID:7398622, PMID:11243821, PMID:3691501, PMID:7607244, PMID:10491198, PMID:21434666

Enzyme classification: EC 4.2.1.167, (R)-2-hydroxyglutaryl-CoA dehydratase
Gene Ontology function: GO:0043717 2-hydroxyglutaryl-CoA dehydratase activity
Cross-references: MetaCyc RXN-1083; KEGG R03937
Rhea entry RHEA:42448.
